Pathway figure: A, distribution of normal prostate steroidogenic and UGT isozymes according to the publications cited
Paper: Protein Kinase Cα and Src Kinase Support Human Prostate-distributed Dihydrotestosterone-metabolizing UDP-glucuronosyltransferase 2B15 Activity. Sunit K. Chakraborty, et al. J Biol Chem. 2012 Jul 13;287(29):24387-24396. PMC3397865, F1
Automatic matches of the figure's words to Homo sapiens gene names (unchecked): UGT2B17, UGT2B15, HSD3B1, DECR1, RASA1, RGS6, AKR1C4, DHRS9, CHST3

Caption: A, distribution of normal prostate steroidogenic and UGT isozymes according to the publications cited. Based on the studies cited, prostate DHT synthesis and its metabolism are summarized in a schematic. Electron micrographs show 1:1 stratification of human prostate basal/luminal cells with intervening gap junction structures that likely allow movement of small molecules between the two cells (). Structural integrities allow the transport of the steroid precursor DHEA () from blood to basal cells, and not to luminal cells. Appropriate steroidogenic enzymes for DHEA conversion to testosterone are in basal cells (, ). The fact that 5α-SR-2 is detected primarily in luminal cells () suggests that testosterone is transported to luminal cells via gap junctions to undergo reduction to DHT to support DHT occupation of the androgen receptor to carry out prostate-specific functions. Whereas 2B15 is distributed in luminal cells () and it metabolizes the active DHT (), it is likely that 2B15 generates both DHT- and 5α-androstane-3α, 17β-diol-glucuronides (ADT DIOL-G), which exit via gap junctions to basal cells for excretion into blood for facilitated excretion. Moreover, the entry of luminal cell-reduced testosterone (DHT) to basal cells allows 2B17 (, ) to participate in DHT metabolism. B, a recently described testosterone bypass pathway in cell lines () and intratumoral tissue () shows that 4-androstenedione (4-AD) is reduced consecutively by 5α-SR-1 and 17β-hydroxysteroid dehydrogenase (17βHSD) to DHT. Both 5α-androstanedione and DHT are interconvertible by 3α-hydroxysteroid dehydrogenases (3αHSD) to androsterone (ADT) and 5α-androstane-3α,17β-diol (ADT DIOL), respectively. 5α-Androstanedione and DHT, as well as androsterone and 5α-androstane-3α,17β-diol, are also interconvertible by 17β-hydroxysteroid dehydrogenases 2 and 3, respectively. CRPC, castration-resistant prostate cancer.
